Reaction: H(+) + 3-oxochenodeoxycholate + NADPH = isochenodeoxycholate + NADP(+)
Mass and charge balanced.
Compounds:
- H(+) (MNXM1; mnx:PROTON), H, charge 1, SMILES [H+]
- 3-oxochenodeoxycholate (MNXM29374; chebi:87731), C24H37O4, charge -1, SMILES C[C@H](CCC(=O)[O-])[C@H]1CC[C@H]2[C@@H]3[C@H](O)C[C@@H]4CC(=O)CC[C@]4(C)[C@H]3CC[C@]12C
- NADPH (MNXM738702; chebi:57783), C21H26N7O17P3, charge -4, SMILES NC(=O)C1=CN([C@@H]2O[C@H](COP(=O)([O-])OP(=O)([O-])OC[C@H]3O[C@@H](N4C=NC5=C4N=CN=C5N)[C@H](OP(=O)([O-])[O-])[C@@H]3O)[C@@H](O)[C@H]2O)C=CC1
- isochenodeoxycholate (MNXM57865; chebi:87730), C24H39O4, charge -1, SMILES C[C@H](CCC(=O)[O-])[C@H]1CC[C@H]2[C@@H]3[C@H](O)C[C@@H]4C[C@@H](O)CC[C@]4(C)[C@H]3CC[C@]12C
- NADP(+) (MNXM5; chebi:58349), C21H25N7O17P3, charge -3, SMILES NC(=O)C1=CC=C[N+]([C@@H]2O[C@H](COP(=O)([O-])OP(=O)([O-])OC[C@H]3O[C@@H](N4C=NC5=C4N=CN=C5N)[C@H](OP(=O)([O-])[O-])[C@@H]3O)[C@@H](O)[C@H]2O)=C1

The same reaction in each source database:
- MetaCyc: isochenodeoxycholate + NADP+ <= 7alpha-hydroxy-3-oxo-5beta-cholanate + NADPH + H+
- Rhea: 3-oxochenodeoxycholate + NADPH + H(+) = isochenodeoxycholate + NADP(+)
- ModelSEED: NADP + Isochenodeoxycholate = NADPH + H+ + 7alpha-hydroxy-3-oxo-5beta-cholanate

Names: 3beta-hydroxycholanate 3-dehydrogenase (NADP(+))
EC numbers: 1.1.1.393 (3beta-hydroxycholanate 3-dehydrogenase (NADP(+)))
Source identifiers: MetaCyc RXN-17415, Rhea 47536, ModelSEED rxn48378
MetaNetX MNXR120900
